# Fructose
KEGG compound C01496
Also called: arabino-Hexulose

[Classification]
- Anatomical Therapeutic Chemical (ATC) classification > V VARIOUS > V06 GENERAL NUTRIENTS > V06D OTHER NUTRIENTS > V06DC Carbohydrates > V06DC02 Fructose

[Comment]
- ATC code: V06DC02
- Drug group: DG00242

[Cross-references]
- PubChem: 4666
- ChEBI: 28757
- NIKKAJI: J4.580B
